Organism: Homo sapiens

Complexes listed under this subunit:
1. [this subunit] x2, UFC1 x2 [PDB; PDB:7ovc, PDB:7nw1]
2. [this subunit] x2 [PDB; PDB:3h8v, PDB:3guc, PDB:6h78]

Subunit: UBA5